Possible Homo sapiens genes, matched automatically to the figure's text: CHAT, SNAP25, CHRNA1, CACNB1, RYR1

Caption: The main findings are illustrated (A). Neuromuscular synapses (NMJs) are normally formed as a tripartite structure including a presynaptic nerve terminal (green), a postsynaptic muscle (orange) and a Schwann cell (glia, pink). Schwann cells are essential for the formation of the NMJ; in the absence of Schwann cells, nerve terminals withdraw from muscles, resulting in synapse loss (synapse degeneration) and muscle denervation (as shown in CRD-Nrg1−/−mice). These defects are rescued by (1) a blockade of evoked neurotransmitter release (CRD-Nrg1−/−Snap25−/−); (2) a blockade of neurotransmitter synthesis (CRD-Nrg1−/−Chat−/–); (3) a blockade of post-synaptic AChRs (CRD-Nrg1−/−Chrna1−/−); (4) a blockade of muscle dihydropyridine receptors (CRD-Nrg1−/−Cacnb1−/−); and (5) a blockade of muscle ryanodine receptor 1 (CRD-Nrg1−/−Ryr1−/−). These genetic rescues reveal a common pathway (B) that ultimately leads to muscle activity mediated by DHPR/Ryr1. Therefore, a blockade of muscle activity is the key to rescuing muscle denervation/synapse loss in the absence of Schwann cells. Together, these genetic manipulations indicate that the blockade of muscle activity prevents muscle denervation and neuromuscular synapse loss caused by CRD-NRG1 deficiencies in mice.
Paper: Blocking skeletal muscle DHPRs/Ryr1 prevents neuromuscular synapse loss in mutant mice deficient in type III Neuregulin 1 (CRD-Nrg1). Yun Liu, et al. PLoS Genet. 2019 Mar;15(3):e1007857. PMC6417856, F10
Pathway figure: The main findings are illustrated (A)
